MNXR149420: beta-D-galactosyl-(1->3)-N-acetyl-beta-D-galactosaminide alpha-2,3-sialyltransferase

Reaction: CMP + a globoside MSGG (d18:1(4E)) = CMP-N-acetylneuraminate + Galactosylgloboside
Not balanced or not checked.
EC numbers: 2.4.3.2 (beta-D-galactosyl-(1->3)-N-acetyl-beta-D-galactosaminide alpha-2,3-sialyltransferase)

The same reaction in each source database:
- KEGG R05967: CMP-N-acetylneuraminate + Galactosylgloboside <=> CMP + Monosialylgalactosylgloboside
